Pathway figure: Finding the hot spot: identifying immune sensitive gastrointestinal tumors
Paper: Finding the hot spot: identifying immune sensitive gastrointestinal tumors. Andre Luiz Pitanga Bastos De Souza. Transl Gastroenterol Hepatol. 2020;5:48. PMC7530315, F2
Text mining of the figure suggests these Homo sapiens genes: PDCD1, TRA, TRB, TRD, TRG, CD274, JAK1, JAK2, JAK3, TYK2, STAT1, STAT5A, STAT6, STAT2, STAT3, STAT4, STAT5B, IRF1

Caption: The activation of a T-cell by the presentation of an antigen (red sphere) by th Major Histocompatibility Complex (MHC) I and beta-microglobulin to the T cell receptor (TCR) promotes interferon gama release and stimulation in the tumor through interferon-gamma recetor 2 of PD-L1 through the JAK-STAT signaling pathway and its transcription factor (Interferon-responsive factor 1 (IRF-1). This diagram also illustrates why JAK and beta2 microglobulin are potential biomarkers of immune checkpoint response.
